Organism: Bordetella petrii (strain ATCC BAA-461 / DSM 12804 / CCUG 43448 / CIP 107267 / Se-1111R)

Sub-pathway: LL-2,6-diaminopimelate from (S)-tetrahydrodipicolinate (succinylase route)
Step 1 of 3: 2,3,4,5-tetrahydropyridine-2,6-dicarboxylate N-succinyltransferase, gene dapD (Bpet2799), UniProt A9IR78, EC 2.3.1.117
  (S)-2,3,4,5-tetrahydrodipicolinate + succinyl-CoA + H2O = (S)-2-succinylamino-6-oxoheptanedioate + CoA [RHEA:17325]
  Location: Cytoplasm
  Evidence for the pathway: by sequence model
Step 3 of 3: Succinyl-diaminopimelate desuccinylase, gene dapE (Bpet2800), UniProt A9IR81, EC 3.5.1.18
  N-succinyl-(2S,6S)-2,6-diaminopimelate + H2O = (2S,6S)-2,6-diaminopimelate + succinate [RHEA:22608]
  Cofactors: Zn(2+), Co(2+)
  Function: Catalyzes the hydrolysis of N-succinyl-L,L-diaminopimelic acid (SDAP), forming succinate and LL-2,6-diaminopimelate (DAP), an intermediate involved in the bacterial biosynthesis of lysine and meso-diaminopimelic acid, an essential component of bacterial cell walls.
  Evidence for the pathway: by sequence model

Pathway: L-lysine biosynthesis via DAP pathway (amino-acid biosynthesis) in Bordetella petrii (strain ATCC BAA-461 / DSM 12804 / CCUG 43448 / CIP 107267 / Se-1111R).
